Ortholog: arabinan endo-1,5-alpha-L-arabinosidase
KEGG ortholog K06113
Symbol: abnA
EC: 3.2.1.99

[Functional classification]
KEGG Orthology (KO) > Not Included in Pathway or Brite > Unclassified: metabolism > Enzymes with EC numbers
Enzymes > 3. Hydrolases > 3.2  Glycosylases > 3.2.1  Glycosidases, i.e. enzymes that hydrolyse O- and S-glycosyl compounds > 3.2.1.99  arabinan endo-1,5-alpha-L-arabinanase

[Genes in model organisms]
Bacillus subtilis subsp. subtilis 168: abnA, abnB

[Cross-references]
COG: COG3507
GO: 0046558
CAZy: GH43

[References]
Flipphi MJ et al. Molecular cloning, expression and structure of the endo-1,5-alpha-L-arabinase gene of Aspergillus niger. Appl Microbiol Biotechnol 40:318-26 (1993) PMID:7764386
Leal TF and de Sa-Nogueira I. Purification, characterization and functional analysis of an endo-arabinanase (AbnA) from Bacillus subtilis. FEMS Microbiol Lett 241:41-8 (2004) doi:10.1016/j.femsle.2004.10.003
Inacio JM and de Sa-Nogueira I. Characterization of abn2 (yxiA), encoding a Bacillus subtilis GH43 arabinanase, Abn2, and its role in arabino-polysaccharide degradation. J Bacteriol 190:4272-80 (2008) doi:10.1128/JB.00162-08
